Organism: Mesorhizobium japonicum (strain LMG 29417 / CECT 9101 / MAFF 303099) (Mesorhizobium loti (strain MAFF 303099))

Sub-pathway: (R)-pantoate from 3-methyl-2-oxobutanoate
Step 1 of 2: 3-methyl-2-oxobutanoate hydroxymethyltransferase, gene panB (mll0197), UniProt Q98NC9, EC 2.1.2.11
  (6R)-5,10-methylene-5,6,7,8-tetrahydrofolate + 3-methyl-2-oxobutanoate + H2O = 2-dehydropantoate + (6S)-5,6,7,8-tetrahydrofolate [RHEA:11824]
  Cofactors: Mg(2+)
  Location: Cytoplasm
  Evidence for the pathway: by sequence model
Step 2 of 2: 2-dehydropantoate 2-reductase, gene mll6982, UniProt Q987N5, EC 1.1.1.169
  (R)-pantoate + NADP(+) = 2-dehydropantoate + NADPH + H(+) [RHEA:16233]
  Location: Cytoplasm
  Evidence for the pathway: by similarity

Sub-pathway: beta-alanine from L-aspartate
Step 1 of 1: Aspartate 1-decarboxylase 1, gene panD1 (mll5826), UniProt Q9EYU1, EC 4.1.1.11
  L-aspartate + H(+) = beta-alanine + CO2 [RHEA:19497]
  Cofactors: pyruvate
  Location: Cytoplasm
  Function: Catalyzes the pyruvoyl-dependent decarboxylation of aspartate to produce beta-alanine.
  Evidence for the pathway: by sequence model
Step 1 of 1: Aspartate 1-decarboxylase 2, gene panD2 (mll9093), UniProt Q982G0, EC 4.1.1.11
  L-aspartate + H(+) = beta-alanine + CO2 [RHEA:19497]
  Cofactors: pyruvate
  Location: Cytoplasm
  Evidence for the pathway: by sequence model

Sub-pathway: (R)-pantothenate from (R)-pantoate and beta-alanine
Step 1 of 1: Pantothenate synthetase, gene panC (mll0196), UniProt Q98ND0, EC 6.3.2.1
  (R)-pantoate + beta-alanine + ATP = (R)-pantothenate + AMP + diphosphate + H(+) [RHEA:10912]
  Location: Cytoplasm
  Evidence for the pathway: by sequence model

Pathway: (R)-pantothenate biosynthesis (cofactor biosynthesis) in Mesorhizobium japonicum (strain LMG 29417 / CECT 9101 / MAFF 303099) (Mesorhizobium loti (strain MAFF 303099)).
